ethion
Rhipicephalus microplus, Comparative Toxicogenomics Database, MeSH C100038

Effects on cell and tissue processes:
- ethion results in decreased reproduction, in Genitalia (PMID 31743471)
